CueR2 regulon
Shewanella frigidimarina NCIMB 400, RegPrecise 3

Biological process: Copper resistance
Effector: Copper ion, (Cu+)
Regulator family: MerR
Regulator locus tag: Sfri_0211
Regulog: CueR2 - Shewanellaceae
Regulator type: Transcription factor
Regulation mode: activator
Size: 2 genes in 1 operons
Method: comparative genomics reconstruction; positions are relative to the first gene's start codon

Regulated operons:
Operon cueR2-copA
  Site: ACATGGGTGTAAGACATAGGT at -101 (score 6)
  cueR2 (Sfri_0211): Copper-responsive transcriptional regulator, MerR family
  copA (Sfri_0212): Lead, cadmium, zinc and mercury transporting ATPase (EC 3.6.3.3) (EC 3.6.3.5); Copper-translocating P-type ATPase (EC 3.6.3.4)
